BUD23-TRM112 methyltransferase complex
Organism: Saccharomyces cerevisiae S288C
Complex Portal accession: CPX-1047
Also called: S-adenosylmethionine-dependent methyltransferase complex; S-adenosyl-L-methionine-dependent methyltransferase complex; SAM-dependent methyltransferase complex
Assembly: Heterodimer

S-adenosylmethionine-dependent methyltransferase which plays a role in the synthesis of the small ribosomal subunit by catalyzing the N7-methylation of guanosine-1575 of 18S rRNA at the 20S pre-rRNA stage. The complex interacts with the box C/D snoRNA U3-associated DEAH RNA helicase DHR1, which appears to play a role in central pseudoknot formation, so may also contribute to controlling the folding of small subunit rRNA. May play a role in 40S ribosome maturation.

Properties: TRM112 stabilizes BUD23 through the formation of a beta-zipper, which masks an important solvent-unfavorable hydrophobic surface on BUD23, and undergoes an induced fit to accommodate BUD23 binding. Large steric clashes between BUD23-TRM112 and ribosomal components suggest this complex cannot bind mature ribosomes and has to dissociate from the 40S subunit before completion of its biosynthesis.

Gene Ontology: S-adenosylmethionine-dependent methyltransferase activity (GO:0008757); rRNA (guanine-N7-)-methyltransferase activity (GO:0070043); S-adenosyl-L-methionine binding (GO:1904047); preribosome binding (GO:1990275); rRNA (guanine-N7)-methylation (GO:0070476); tRNA methyltransferase complex (GO:0043527)

Components:
BUD23 (18S rRNA (guanine(1575)-N(7))-methyltransferase, UniProt P25627), 1 copy
TRM112 (Multifunctional methyltransferase subunit TRM112, UniProt P53738), 1 copy

Ligands: s-adenosyl-l-methionine (CHEBI:15414)
EC: 2.1.1.309
Rhea reactions: RHEA:43172
PDB structures: 4QTU, 4QTT
Evidence: physical interaction evidence used in manual assertion (ECO:0000353); intact:EBI-13918574
References: PMID 28134793